PCDH20: innate immunity interactions
Curated in InnateDB. Organism: Homo sapiens.

EPHB4 interacts with PCDH20 (physical association; PCDH20 dna). chromatin immunoprecipitation assay, epithelial cell, prostate cancer cell line, PMID 25724901